Organism: Mus musculus
Assembly: Heterotetramer

Components:
- Med12 (Mediator of RNA polymerase II transcription subunit 12, UniProt A2AGH6), 1 copy
- Med13 (Mediator of RNA polymerase II transcription subunit 13, UniProt Q5SWW4), 1 copy
- Ccnc (Cyclin-C, UniProt Q62447), 1 copy
- Cdk19 (Cyclin-dependent kinase 19, UniProt Q8BWD8), 1 copy

EC: 2.7.11.22
Evidence: biological system reconstruction evidence based on homology evidence used in manual assertion (ECO:0005610)
References: PMID 22117896, PMID 23563140

Complex: CKM complex variant 2
Complex Portal accession: CPX-3267
Also called: CDK19 kinase module variant 2; CDK kinase module

Reversibly associates with the Mediator complex (CPX-3264). Mediator lacking the CKM complex has a stimulatory effect on basal transcription. In contrast, Mediator containing the sub-complex represses basal transcription. This effect is independent of kinase activity but binding of the complex to Mediator may interfere with RNAPII recruitment and repress transcription re-initiation. Variant 1 and 2 have been shown to regulate different, but overlapping sets of target genes.

Gene Ontology: cyclin-dependent protein serine/threonine kinase activity (GO:0004693); CKM complex (GO:1990508); protein phosphorylation (GO:0006468); mediator complex binding (GO:0036033)